Operon: Xylose Transport Inactivation II (SMP0002231, PW002299)

Organism: Escherichia coli
Category: Protein

Description
The xylose transport operon is a polycistronic operon consisting of xylfF, xylG, xylH and xylR. This operon is regulated by CRP-cAMP DNA-binding transcriptional dual regulator binding to a -180.5 site to activate transcription. Other methods of activating transcription include the xylR-xylose DNA binding transcriptional activator binding either to -61.5 or -40.5. The methods of repression of the operon are regulated by Fis DNA-binding transcriptional dual regulator which binds either to -82, -75 or 22

Steps
1. 2 DNA-binding protein Fis (fis) => 2 DNA-binding protein Fis (fis) (the change is not specified)

Proteins
DNA-binding protein Fis (fis, P0A6R3)